Organism: Pseudomonas aeruginosa PAO1
Location: Unknown
General function: transport, choline transport, choline biosynthetic process
Specific function: choline binding, transporter activity, sulfur compound transmembrane transporter activity

Protein: CosX (cosX, PA0030)